EC 3.4.22.25: glycyl endopeptidase

Other names: papaya peptidase B; papaya proteinase IV
Class: Hydrolases (EC 3.-.-.-) > Acting on peptide bonds (peptidases) (EC 3.4.-.-) > Cysteine endopeptidases (EC 3.4.22.-)
Reaction catalysed:
- Preferential cleavage: Gly-|-Xaa, in proteins and in small molecule substrates
Comments:
- From the papaya plant, Carica papaya.
- Not inhibited by chicken cystatin, unlike most other homologs of papain.
- Belongs to peptidase family C1.

Swiss-Prot proteins (1 in 1 organisms):
- Carica papaya (Papaya): P05994
